MNXR161298: Phospholipid: diacylglycerol acyltransferase (16:1(9Z)/20:5(5Z,8Z,11Z,14Z,17Z)/16:1(9Z))

Reaction: 1,2-Diacyl-sn-glycerol(16:1(9Z)/20:5(5Z,8Z,11Z,14Z,17Z)) (MNXM1091529) + Phosphatidylcholine(22:6(4Z,7Z,10Z,13Z,16Z,19Z)/16:1(9Z)) (MNXM1093811) = 1-22:6(4Z,7Z,10Z,13Z,16Z,19Z)-2-lysophosphatidylcholine (MNXM1091655) + Triacylglycerol (16:1(9Z)/20:5(5Z,8Z,11Z,14Z,17Z)/16:1(9Z)) (MNXM1094203)
Not balanced or not checked.

The same reaction in each source database:
- BiGG PLDAGAT_HDE_EPA_HDE_PC_7_c (Phospholipid: diacylglycerol acyltransferase (16:1(9Z)/20:5(5Z,8Z,11Z,14Z,17Z)/16:1(9Z))): 1-22:6(4Z,7Z,10Z,13Z,16Z,19Z)-2-lysophosphatidylcholine + Triacylglycerol (16:1(9Z)/20:5(5Z,8Z,11Z,14Z,17Z)/16:1(9Z)) = 1,2-Diacyl-sn-glycerol(16:1(9Z)/20:5(5Z,8Z,11Z,14Z,17Z)) + Phosphatidylcholine(22:6(4Z,7Z,10Z,13Z,16Z,19Z)/16:1(9Z))
